Organism: Homo sapiens

Steps (the source gives no order; links and order are inferred where one step's product is used by another):

Step 1. Complex assembly
IHH N [extracellular region] + PTCH1 [integral to membrane] -> IHH N/PTCH1 [integral to membrane]
Where:
  IHH N/PTCH1 = complex of PTCH1, IHH N
PMID: 9811851
Leads to: step 5, step 12, step 3, step 2

Step 2. Gene expression
Product: PTCH1
Compartment: integral to membrane
Activators (+): IHH N/PTCH1
Negative regulators: GLI3R {inactive}
PMID: 16284117
Leads to: step 1, step 11, step 9, step 6

Step 3. Gene expression
Product: TGF-beta2 (TGFB2)
Activators (+): IHH N/PTCH1 [integral to membrane]
PMID: 11934857
Leads to: step 4

Step 4. Gene expression
Product: PTHrP (PTHLH)
Activators (+): TGF-beta2 (TGFB2)
PMID: 11934857
Leads to: skeletal system development

Step 5. Gene expression
Product: PTHrP (PTHLH)
Activators (+): IHH N/PTCH1 [integral to membrane]
Negative regulators: GLI3R {inactive}
PMID: 10465785, 16284117
Leads to: skeletal system development

Step 6. Complex assembly
DHH N [extracellular region] + PTCH1 [integral to membrane] -> DHH N/PTCH1 [integral to membrane]
Where:
  DHH N/PTCH1 = complex of PTCH1, DHH N
PMID: 9811851

Step 7. Complex assembly
Cholesterol + SHH [cytoplasm] -> SHH C + SHH Np/Cholesterol [cytoplasm]
Catalyst: HHAT
Where:
  SHH Np/Cholesterol = complex of SHH Np {S-palmitoyl-L-cysteine at 24}, Cholesterol
PMID: 9593755, 11486055, 7891723, 8824192
Leads to: step 8

Step 8. Transport
SHH Np/Cholesterol [cytoplasm] -> SHH Np/Cholesterol [extracellular region]
Catalyst: Disp1
PMID: 12421714, 12372301
Leads to: step 29, step 30, step 31, step 25, step 26, step 27, step 9

Step 9. Complex assembly
PTCH1 [integral to membrane] + SHH Np/Cholesterol [extracellular region] -> SHH Np/Cholesterol/PTCH1 [integral to membrane]
Where:
  SHH Np/Cholesterol/PTCH1 = complex of PTCH1, SHH Np {S-palmitoyl-L-cysteine at 24}, Cholesterol
PMID: 9811851, 11027307, 8906794
Leads to: step 24, step 10, step 21, receptor-mediated endocytosis

Step 10. Complex assembly
SMO/Vitamin D3 {inactive} [integral to membrane] -> SMO {active} [integral to membrane] + Vitamin D3
Catalyst: SHH Np/Cholesterol/PTCH1 [integral to membrane]
Where:
  SMO/Vitamin D3 {inactive} = complex of SMO, Vitamin D3
PMID: 16895439
Leads to: step 18, step 20, step 13, step 11, heart development, somite specification, heart looping, determination of left/right symmetry

Step 11. Complex assembly
SMO [integral to membrane] + Vitamin D3 -> SMO/Vitamin D3 {inactive} [integral to membrane]
Catalyst: PTCH1 [integral to membrane]
PMID: 10984056, 16895439, 12192414
Leads to: step 10, step 12

Step 12. Complex assembly
SMO/Vitamin D3 {inactive} [integral to membrane] -> SMO {active} [integral to membrane] + Vitamin D3
Catalyst: IHH N/PTCH1 [integral to membrane]
PMID: 11517919
Leads to: step 18, step 20, step 13, step 11, heart development, somite specification, heart looping, determination of left/right symmetry

Step 13.
SMO {active} -> SMO {active, O-phospho-L-serine, O-phospho-L-threonine}
Compartment: integral to membrane
Catalyst: GRK2
PMID: 15618519
Leads to: step 14

Step 14. Complex assembly
SMO {active, O-phospho-L-serine, O-phospho-L-threonine} [integral to membrane] + beta Arrestin2 (ARRB2) [cytoplasm] -> SMO/beta Arrestin2 {active} [clathrin coat of coated pit]
Where:
  SMO/beta Arrestin2 {active} = complex of beta Arrestin2 (ARRB2), SMO {O-phospho-L-serine, O-phospho-L-threonine}
PMID: 12123571, 15618519
Leads to: step 17, step 15, receptor-mediated endocytosis

Step 15. Complex assembly
SMO/beta Arrestin2 {active} [clathrin coat of coated pit] -> SMO {active} [nonmotile primary cilium] + beta Arrestin2 (ARRB2) [cytoplasm]
Catalyst: Dnchc2
PMID: 16136078, 16229832
Leads to: step 16, step 14

Step 16.
Inputs: SMO {active}
Compartment: nonmotile primary cilium

Step 17. Complex assembly
Inputs: SMO/beta Arrestin2 {active}
Compartment: clathrin coat of coated pit

Step 18.
Akt1 -> Akt1 {active, O-phospho-L-threonine at 308, O-phospho-L-serine at 473}
Compartment: cytoplasm
Catalyst: PI3K {active, form 1} [plasma membrane] | SMO {active} [integral to membrane]
Where:
  PI3K {active, form 1} = complex of P110-alpha (PIK3CA), PIK3R1
PMID: 16537363
Leads to: step 19

Step 19.
Inputs: Akt1 {active, O-phospho-L-threonine at 308, O-phospho-L-serine at 473}
Compartment: cytoplasm

Step 20.
Inputs: SMO {active}
Compartment: integral to membrane

Step 21. Complex assembly
SHH Np/Cholesterol/PTCH1 -> PTCH1 {inactive} + SHH Np/Cholesterol
Compartment: integral to membrane
PMID: 12123571
Leads to: step 22, step 23

Step 22. Transport
PTCH1 {inactive} [integral to membrane] -> PTCH1 {inactive} [late endosome]
PMID: 12123571
Leads to: catabolic process

Step 23. Complex assembly
SHH Np/Cholesterol [integral to membrane] + GAS1 {N4-glycosyl-L-asparagine at 117} -> SHH Np/Cholesterol/GAS1 {inactive} [integral to membrane]
Where:
  SHH Np/Cholesterol/GAS1 {inactive} = complex of SHH Np {S-palmitoyl-L-cysteine at 24}, Cholesterol, GAS1 {N4-glycosyl-L-asparagine at 117}
PMID: 11572986
Leads to: dorsoventral neural tube patterning

Step 24.
SIL (STIL) -> SIL (STIL) {active}
Catalyst: SHH Np/Cholesterol/PTCH1 [integral to membrane]
PMID: 11668681

Step 25. Complex assembly
Hhip [integral to membrane] + SHH Np/Cholesterol [extracellular region] -> SHH Np/Cholesterol/Hhip {inactive} [integral to membrane]
Where:
  SHH Np/Cholesterol/Hhip {inactive} = complex of SHH Np {S-palmitoyl-L-cysteine at 24}, Cholesterol, Hhip
PMID: 10050855
Leads to: mesenchymal cell differentiation

Step 26. Complex assembly
LRPAP1 + Megalin (LRP2) + SHH Np/Cholesterol [extracellular region] -> SHH Np/Cholesterol/Megalin {active} [integral to membrane] + Megalin/LRPAP1
Where:
  SHH Np/Cholesterol/Megalin {active} = complex of Megalin (LRP2), SHH Np {S-palmitoyl-L-cysteine at 24}, Cholesterol
  Megalin/LRPAP1 = complex of Megalin (LRP2), LRPAP1
PMID: 11964399
Leads to: receptor-mediated endocytosis

Step 27. Complex assembly
CDO (CDON) [integral to membrane] + SHH Np/Cholesterol [extracellular region] -> SHH Np/Cholesterol/CDO {active} [extracellular region]
Where:
  SHH Np/Cholesterol/CDO {active} = complex of CDO (CDON), SHH Np {S-palmitoyl-L-cysteine at 24}, Cholesterol
PMID: 16647304, 16647303
Leads to: step 28

Step 28.
GLI2 [cytoplasm] -> GLI2A {active} [nucleus]
Catalyst: SHH Np/Cholesterol/CDO {active} [extracellular region]
PMID: 16647304

Step 29. Complex assembly
PTCH2 [integral to membrane] + SHH Np/Cholesterol [extracellular region] -> SHH Np/Cholesterol/PTCH2 [integral to membrane]
Where:
  SHH Np/Cholesterol/PTCH2 = complex of PTCH2, SHH Np {S-palmitoyl-L-cysteine at 24}, Cholesterol
PMID: 9811851

Step 30. Complex assembly
Inputs: SHH Np/Cholesterol
Compartment: extracellular region

Step 31. Complex assembly
BOC [integral to membrane] + SHH Np/Cholesterol [extracellular region] -> SHH Np/Cholesterol/BOC {active} [extracellular region]
Where:
  SHH Np/Cholesterol/BOC {active} = complex of BOC, SHH Np {S-palmitoyl-L-cysteine at 24}, Cholesterol
PMID: 16647304

Step 32. Complex assembly
IHH N [extracellular region] + PTCH2 [integral to membrane] -> IHH N/PTCH2 [integral to membrane]
Where:
  IHH N/PTCH2 = complex of PTCH2, IHH N
PMID: 9811851

Step 33. Complex assembly
Hhip [integral to membrane] + IHH N [extracellular region] -> IHH N/Hhip {inactive} [integral to membrane]
Where:
  IHH N/Hhip {inactive} = complex of IHH N, Hhip
PMID: 10050855

Step 34. Complex assembly
DHH N [extracellular region] + PTCH2 [integral to membrane] -> DHH N/PTCH2 [integral to membrane]
Where:
  DHH N/PTCH2 = complex of PTCH2, DHH N
PMID: 9811851

Step 35. Complex assembly
Hhip [integral to membrane] + DHH N [extracellular region] -> DHH N/Hhip {inactive}
Where:
  DHH N/Hhip {inactive} = complex of DHH N, Hhip
PMID: 10050855

Genes (24): AKT1, ARRB2, BOC, CDON, DHH, DISP1, GAS1, GLI2, GLI3, GRK2, HHAT, HHIP, IHH, LRP2, LRPAP1, PIK3CA, PIK3R1, PTCH1, PTCH2, PTHLH, SHH, SMO, STIL, TGFB2

Pathway: Signaling events mediated by the Hedgehog family
NCI-Nature Pathway Interaction Database hedgehog_2pathway

Outcomes:
- catabolic process: activators (+): PTCH1 {inactive}
- heart development: activators (+): SMO {active}
- receptor-mediated endocytosis: activators (+): SMO/beta Arrestin2 {active}
- receptor-mediated endocytosis: activators (+): SHH Np/Cholesterol/PTCH1
- receptor-mediated endocytosis: activators (+): SHH Np/Cholesterol/Megalin {active}
- pancreas development: activators (+): Hhip
- determination of left/right symmetry: activators (+): SMO {active}
- dorsoventral neural tube patterning: negative regulators: SHH Np/Cholesterol/GAS1 {inactive}
- mesenchymal cell differentiation: negative regulators: SHH Np/Cholesterol/Hhip {inactive}
- somite specification: activators (+): SMO {active}
- heart looping: activators (+): SMO {active}
- skeletal system development: activators (+): PTHrP (PTHLH)